Pathway figure: PPBP-ZNG1F-mitochondrial axis links psoriatic skin inflammation to vascular dysfunction and atherosclerosis
Paper: PPBP/CXCL7: A Novel Chemokine Linking Psoriasis to Atherosclerosis Through Endothelial Mitochondrial Dysfunction. Yunmei Wang, et al. J Invest Dermatol. 2026 Apr;146(4). PMC12584849, F1
Candidate Homo sapiens genes, from OCR of the figure and alias matching: CD14, PPBP, ZNG1F

Caption: In patients with psoriasis, adipose tissue–derived CD14+ macrophages in lesional skin produce pro-platelet basic protein (PPBP), which enters the circulation and signals through CXCR2 on coronary artery endothelial cells (ECs). This signaling suppresses the zinc finger protein ZNG1F, leading to mitochondrial stress and EC dysfunction. The resulting endothelial activation promotes vascular inflammation and contributes to atherosclerotic plaque development. Targeting this pathway using anti-PPBP antibodies or the mitochondrial antioxidant Mito-TEMPO mitigates mitochondrial dysfunction and may attenuate psoriasis-associated cardiovascular risk. Created in BioRender. Ward, N. (2025) https://BioRender.com/0aqw9l2
